Relations of Homo sapiens SVIL-AS1 in Comparative Toxicogenomics Database, through Pathway Commons

SVIL-AS1 is affected by N,N-diethyl-m-toluamide [PMID 28991164]; butanal [PMID 26079696]; doxorubicin [PMID 29803840]; fipronil [PMID 28991164].